glucosinolate gamma-glutamyl hydrolase
Rhea reaction RHEA:52760

Enzyme classification: EC 3.4.19.16, glucosinolate gamma-glutamyl hydrolase
Equation: (Z)-1-(glutathione-S-yl)-2-phenylacetohydroximate + H2O = (Z)-1-(glycyl-L-cystein-S-yl)-2-phenylacetohydroximate + L-glutamate
Participants:
- (Z)-1-(glutathione-S-yl)-2-phenylacetohydroximate [(Z)-1-(glutathione-S-yl)-2-phenylacetohydroximate(1−)]: CHEBI:136447; formula C18H23N4O7S, charge -1; SMILES [NH3+][C@@H](CCC(=O)N[C@@H](CS/C(Cc1ccccc1)=N\O)C(=O)NCC(=O)[O-])C(=O)[O-]
- H2O [water]: CHEBI:15377; formula H2O, charge 0; SMILES O
- (Z)-1-(glycyl-L-cystein-S-yl)-2-phenylacetohydroximate [S-[(Z)-N-hydroxy-2-phenylethanimidoyl]-L-cysteinylglycine zwitterion]: CHEBI:136830; formula C13H17N3O4S, charge 0; SMILES [NH3+][C@@H](CS/C(Cc1ccccc1)=N\O)C(=O)NCC(=O)[O-]
- L-glutamate [L-glutamate(1−)]: CHEBI:29985; formula C5H8NO4, charge -1; SMILES [NH3+][C@@H](CCC(=O)[O-])C(=O)[O-]
Reaction SMILES (left to right): [NH3+][C@@H](CCC(=O)N[C@@H](CS/C(CC1=CC=CC=C1)=N\O)C(=O)NCC(=O)[O-])C(=O)[O-].[H]O[H]>>[NH3+][C@@H](CS/C(CC1=CC=CC=C1)=N\O)C(=O)NCC(=O)[O-].[NH3+][C@@H](CCC(=O)[O-])C(=O)[O-]
Status: approved, chemically balanced.
Cross-references: MetaCyc RXN-11428; KEGG R11795

Enzymes curated in Swiss-Prot (3 proteins, 1 organisms):
- Arabidopsis thaliana (Mouse-ear cress): GGP3, Gamma-glutamyl peptidase 3 (Q9M0A5; experimental; PMID:21712415); GGP2, Gamma-glutamyl peptidase 2 (Q9M0A6; by similarity); GGP1, Gamma-glutamyl peptidase 1 (Q9M0A7; experimental; PMID:21712415)

Literature: PMID:21712415
